SMIM23 (Homo sapiens): relations recorded in Comparative Toxicogenomics Database

SMIM23 is affected by paracetamol [PMID 22230336].